Proposed disruption of endothelial nitric oxide (NO) synthase (eNOS) pathway in bicuspid aortic valve (BAV) aortopathy
Regional Disruptions in Endothelial Nitric Oxide Pathway Associated With Bicuspid Aortic Valve. Mary P. Kotlarczyk, et al. Ann Thorac Surg. 2016 Oct;102(4):1274-1281. PMC6124889, F5

Proposed disruption of endothelial nitric oxide (NO) synthase (eNOS) pathway in bicuspid aortic valve (BAV) aortopathy. (A) Typically, eNOS produces NO in endothelial cells. NO increases activation of guanylyl cyclase (GC) in smooth muscle cells, leading to phosphorylation of vasodilator-stimulated phosphoprotein (VASP). (B) Under pathologic conditions such as bicuspid aortic valve, eNOS function may become uncoupled from NO synthesis. Production of superoxide anion predominates and NO levels decline. Uncoupled eNOS function can lead to oxidative stress and altered vascular wall remodeling. (BH4 = tetrahydrobiopterin; cGMP = cyclic guanosine monophosphate; GTP = guanosine 5’-triphosphate.)

Possible Homo sapiens genes, matched automatically to the figure's text: VASP, GC, NOS3
